Reaction: L-alanine + (2E,5S,6E,8E,10E)-5-hydroxydodeca-2,6,8,10-tetraenal = pyruvate + (2E,5S,6E,8E,10E)-1-aminododeca-2,6,8,10-tetraen-5-ol
Mass and charge balanced.
Compounds:
- L-alanine (MNXM1105732; chebi:57972), C3H7NO2, charge 0, SMILES C[C@H]([NH3+])C(=O)[O-]
- (2E,5S,6E,8E,10E)-5-hydroxydodeca-2,6,8,10-tetraenal (MNXM746339; chebi:141054), C12H16O2, charge 0, SMILES C/C=C/C=C/C=C/[C@@H](O)C/C=C/C=O
- pyruvate (MNXM23; chebi:15361), C3H3O3, charge -1, SMILES CC(=O)C(=O)[O-]
- (2E,5S,6E,8E,10E)-1-aminododeca-2,6,8,10-tetraen-5-ol (MNXM746763; chebi:142545), C12H20NO, charge 1, SMILES C/C=C/C=C/C=C/[C@@H](O)C/C=C/C[NH3+]

The same reaction in each source database:
- KEGG: (2E,5S,6E,8E,10E)-1-Aminododeca-2,6,8,10-tetraen-5-ol + Pyruvate <=> (2E,5S,6E,8E,10E)-5-Hydroxydodeca-2,6,8,10-tetraenal + L-Alanine
- MetaCyc: (2E,5S,6E,8E,10E)-1-aminododeca-2,6,8,10-tetraen-5-ol + pyruvate <=> (2E,5S,6E,8E,10E)-5-hydroxydodeca-2,6,8,10-tetraenal + L-alanine
- Rhea: (2E,5S,6E,8E,10E)-1-aminododeca-2,6,8,10-tetraen-5-ol + pyruvate = (2E,5S,6E,8E,10E)-5-hydroxydodeca-2,6,8,10-tetraenal + L-alanine
- ModelSEED: Pyruvate + (2E,5S,6E,8E,10E)-1-aminododeca-2,6,8,10-tetraen-5-ol = L-Alanine + (2E,5S,6E,8E,10E)-5-hydroxydodeca-2,6,8,10-tetraenal

Names: (2E,5S,6E,8E,10E)-1-aminododeca-2,6,8,10-tetraen-5-ol:pyruvate aminotransferase; 5-hydroxydodecatetraenal 1-aminotransferase
EC numbers: 2.6.1.115 (5-hydroxydodecatetraenal 1-aminotransferase); 2.6.1.ae
Source identifiers: KEGG R12343, MetaCyc RXN-18638, Rhea 24024, ModelSEED rxn41585
MetaNetX MNXR166317
